eugenol synthase
Rhea reaction RHEA:24690

Enzyme classification: EC 1.1.1.318, eugenol synthase
Equation: eugenol + acetate + NADP(+) = (E)-coniferyl acetate + NADPH
Left side:
- eugenol: CHEBI:4917; formula C10H12O2, charge 0; SMILES C=CCc1ccc(O)c(OC)c1
- acetate: CHEBI:30089; formula C2H3O2, charge -1; SMILES CC(=O)[O-]
- NADP(+) [NADP(3−)]: CHEBI:58349; formula C21H25N7O17P3, charge -3; SMILES NC(=O)c1ccc[n+]([C@@H]2O[C@H](COP(=O)([O-])OP(=O)([O-])OC[C@H]3O[C@@H](n4cnc5c(N)ncnc54)[C@H](OP(=O)([O-])[O-])[C@@H]3O)[C@@H](O)[C@H]2O)c1
Right side:
- (E)-coniferyl acetate [coniferyl acetate]: CHEBI:47905; formula C12H14O4, charge 0; SMILES COc1cc(/C=C/COC(C)=O)ccc1O
- NADPH [NADPH(4−)]: CHEBI:57783; formula C21H26N7O17P3, charge -4; SMILES NC(=O)C1=CN([C@@H]2O[C@H](COP(=O)([O-])OP(=O)([O-])OC[C@H]3O[C@@H](n4cnc5c(N)ncnc54)[C@H](OP(=O)([O-])[O-])[C@@H]3O)[C@@H](O)[C@H]2O)C=CC1
Reaction SMILES (left to right): C=CCC1=CC=C(O)C(OC)=C1.CC(=O)[O-].NC(=O)C1=CC=C[N+]([C@@H]2O[C@H](COP(=O)([O-])OP(=O)([O-])OC[C@H]3O[C@@H](N4C=NC5=C4N=CN=C5N)[C@H](OP(=O)([O-])[O-])[C@@H]3O)[C@@H](O)[C@H]2O)=C1>>COC1=CC(/C=C/COC(C)=O)=CC=C1O.NC(=O)C1=CN([C@@H]2O[C@H](COP(=O)([O-])OP(=O)([O-])OC[C@H]3O[C@@H](N4C=NC5=C4N=CN=C5N)[C@H](OP(=O)([O-])[O-])[C@@H]3O)[C@@H](O)[C@H]2O)C=CC1
Status: approved, chemically balanced.
Cross-references: MetaCyc RXN-9245; KEGG R10248

Enzymes curated in Swiss-Prot (4 proteins, 3 organisms):
- Clarkia breweri (Fairy fans) (Eucharidium breweri): EGS2, Eugenol synthase 2 (B2WSN0; physiological direction right-to-left; experimental; PMID:18208524); EGS1, Eugenol synthase 1 (D0VWT0; physiological direction right-to-left; experimental; PMID:18208524)
- Ocimum basilicum (Sweet basil): EGS1, Eugenol synthase 1 (Q15GI4; physiological direction right-to-left; experimental; PMID:16782809, PMID:17912370)
- Petunia hybrida (Petunia): EGS1, Eugenol synthase 1 (B2WSN1; physiological direction right-to-left; experimental; PMID:18208524)

Literature: PMID:17624297, PMID:18987218, PMID:18208524, PMID:16782809, PMID:17912370
